rosamultin
Mus musculus, Comparative Toxicogenomics Database, MeSH C051431

Interactions in context:
- rosamultin inhibits the reaction [Cisplatin results in increased expression of BAX protein] (PMID 34533242)
- rosamultin inhibits the reaction [Cisplatin results in decreased expression of BCL2 protein] (PMID 34533242)
- rosamultin inhibits the reaction [Cisplatin results in increased cleavage of CASP3 protein] (PMID 34533242)
- rosamultin inhibits the reaction [Cisplatin results in increased expression of DDIT3 protein] (PMID 34533242)
- rosamultin inhibits the reaction [Cisplatin results in increased phosphorylation of MAPK8 protein] (PMID 34533242)

Effects on cell and tissue processes:
- rosamultin inhibits the reaction [Cisplatin results in increased collagen fibril organization], in Kidney Tubules (PMID 34533242)
- rosamultin inhibits the reaction [[Cisplatin affects creatinine metabolic process] which results in decreased abundance of Creatinine], in Urine (PMID 34533242)
- rosamultin inhibits the reaction [[Cisplatin affects creatinine metabolic process] which results in increased abundance of Creatinine], in Serum (PMID 34533242)
- [rosamultin results in decreased response to X-ray] which affects leukocyte homeostasis, in Leukocytes (PMID 38484825)
- rosamultin results in decreased response to X-ray, in Leukocytes (PMID 38484825)
- rosamultin results in decreased response to X-ray, in Blood Platelets (PMID 38484825)
- rosamultin results in decreased response to X-ray, in Intestine, Small (PMID 38484825)
- [rosamultin results in decreased response to X-ray] which results in decreased cleavage of CASP3 protein, in Intestine, Small (PMID 38484825)
- [rosamultin results in decreased response to X-ray] which results in decreased expression of BAX protein, in Intestine, Small (PMID 38484825)
- [rosamultin results in decreased response to X-ray] which results in increased expression of BCL2 protein, in Intestine, Small (PMID 38484825)
